MNXR118070: RXN-13409.c

Reaction: diphosphate (MNXM11) + eudesma-4,11-diene (MNXM97629) = (2E,6E)-farnesyl diphosphate (MNXM1363833)
Mass and charge balanced.
Compounds:
- diphosphate (MNXM11; chebi:33019), HO7P2, charge -3, SMILES [H]OP(=O)([O-])OP(=O)([O-])[O-]
- eudesma-4,11-diene (MNXM97629; metacycM:CPD-14376), C15H24, charge 0, SMILES C=C(C)C1CC[C@@]2(C)CCCC(C)=C2C1
- (2E,6E)-farnesyl diphosphate (MNXM1363833; chebi:175763), C15H25O7P2, charge -3, SMILES CC(C)=CCC/C(C)=C/CC/C(C)=C/COP(=O)([O-])OP(=O)([O-])[O-]
EC numbers: 4.2.3; 4.2.3.-

The same reaction in each source database:
- MetaCyc RXN-13409: (2E,6E)-farnesyl diphosphate => eudesma-4,11-diene + diphosphate
- ModelSEED rxn23653 (RXN-13409.c): Farnesyldiphosphate = PPi + H+ + (+)-selina-4,11-diene
